9 reactions in ModelSEED biochemistry, ordered through shared intermediates.

1. H2O + PHOSPHATIDYLINOSITOL-345-TRIPHOSPHATE <=> Phosphate + PHOSPHATIDYL-MYO-INOSITOL-45-BISPHOSPHA
  phosphatidylinositol-3,4,5-trisphosphate 3-phosphohydrolase, rxn17856; EC 3.1.3.67
2. H2O + PHOSPHATIDYL-MYO-INOSITOL-45-BISPHOSPHA <=> Phosphate + CPD-1108
  IP3 phosphatase, rxn20580; EC 3.1.3.36
3. H2O + CPD-1108 <=> Phosphate + L-1-phosphatidyl-inositols
  phosphatidylinositol-4-phosphate 4-phosphatase, rxn21262; EC 3.1.3.-
4. H2O + PHOSPHATIDYLINOSITOL-345-TRIPHOSPHATE <=> Phosphate + 1-PHOSPHATIDYL-1D-MYO-INOSITOL-34-BISPH
  SHIP2, rxn20821; EC 3.1.3.86
5. H2O + 1-PHOSPHATIDYL-1D-MYO-INOSITOL-34-BISPH <=> Phosphate + CPD-177
  inositol-3,4-bisphosphate 4-phosphatase, rxn17855; EC 3.1.3.66
6. H2O + CPD-177 <=> Phosphate + L-1-phosphatidyl-inositols
  inositol-polyphosphate 3-phosphatase, rxn20577; EC 3.1.3.64
7. H2O + 1-PHOSPHATIDYL-1D-MYO-INOSITOL-34-BISPH <=> Phosphate + CPD-1108
  RXN-10947.c, rxn21250; EC 3.1.3.67
8. H2O + 1-PHOSPHATIDYL-1D-MYO-INOSITOL-5-PHOSPHA <=> Phosphate + L-1-phosphatidyl-inositols
  RXN-10962.c, rxn21265; EC 3.1.3.-
9. H2O + PHOSPHATIDYL-MYO-INOSITOL-45-BISPHOSPHA <=> Phosphate + 1-PHOSPHATIDYL-1D-MYO-INOSITOL-5-PHOSPHA
  type I PtdIns-4,5-P2 4-Ptase, rxn25833; EC 3.1.3.78

Name of this MetaCyc pathway: 3-phosphoinositide degradation
Classes: Fatty Acid and Lipid Degradation; Degradation/Utilization/Assimilation